cholera enterotoxin subunit A
KEGG ortholog K10928
Symbol: ctxA
EC: 2.4.2.36

## Pathways
  Vibrio cholerae infection (map05110)
  Biofilm formation - Vibrio cholerae (map05111)

## Modules
  ETEC pathogenicity signature, heat-labile and heat-stable enterotoxins (M00576)
  Vibrio cholerae pathogenicity signature, cholera toxins (M00850)

## Functional classification
  KEGG Orthology (KO) > Brite Hierarchies > Protein families: signaling and cellular processes > Bacterial toxins
  Enzymes > 2. Transferases > 2.4  Glycosyltransferases > 2.4.2  Pentosyltransferases > 2.4.2.36  NAD+---diphthamide ADP-ribosyltransferase
  Bacterial toxins > Type III toxins: Intracellular toxins > ADP-ribosyltransferase > Cholera toxin/Heat-labile enterotoxin

## Cross-references
  GO: 0047286

## References
  Van Heyningen WE et al. The nature and action of cholera toxin. Ciba Found Symp 73-88 (1976) PMID:791600
  Syed KA et al. The Vibrio cholerae flagellar regulatory hierarchy controls expression of virulence factors. J Bacteriol 191:6555-70 (2009) doi:10.1128/JB.00949-09
